Reaction: H+ + NADPH + Adamantanone <-> NADP+ + Adamantanol (SABIO-RK)

Oryctolagus cuniculus: carbonyl reductase (NADPH) (EC 1.1.1.184).
  Adamantanone + H+ + NADPH => NADP+ + Adamantanol; pH 5, 25 °C; concentration(Adamantanone) 0 to 0.001 M, Km(Adamantanone) 0.00041 M, concentration(NADPH) 8e-05 M
  NADPH + Adamantanone + H+ => Adamantanol + NADP+; pH 5.4, 25 °C; Km(Adamantanone) 0.00041 M, concentration(Adamantanone) 0 to 0.001 M, concentration(NADPH) 8e-05 M
  NADPH + H+ + Adamantanone => NADP+ + Adamantanol; pH 6, 25 °C; concentration(NADPH) 8e-05 M, Km(Adamantanone) 0.0013 M, concentration(Adamantanone) 0 to 0.001 M